ribosome biogenesis GTPase A
KEGG ortholog K14540
Symbol: rbgA

Functional classification
KEGG Orthology (KO) > Brite Hierarchies > Protein families: genetic information processing > Ribosome biogenesis
Ribosome biogenesis > Prokaryotic type > GTPases

Genes in model organisms
Bacillus subtilis subsp. subtilis 168: rbgA
Synechocystis sp. PCC 6803: slr0267

Cross-references
COG: COG1161

References
Matsuo Y et al. The GTP-binding protein YlqF participates in the late step of 50 S ribosomal subunit assembly in Bacillus subtilis. J Biol Chem 281:8110-7 (2006) PMID:16431913
